Organisms with evidence: Rhodococcus sp. SQ1, Mycobacterium tuberculosis H37Rv, Comamonas testosteroni, Saccharomyces cerevisiae, Rhodococcus jostii RHA1, Rhodococcus equi 103S
Source: MetaCyc
The source copy stores no step order; order and directions below are inferred from shared metabolites.

Reactions in order:
1. androst-4-ene-3,17-dione + an oxidized unknown electron carrier => androsta-1,4-diene-3,17-dione + a reduced unknown electron carrier (EC 1.3.99.4)
   enzyme: androst-4-en-3,17-dione Δ1-dehydrogenase [Rhodococcus sp. SQ1], encoded by kstD1 (Q9RA02)
   enzyme: androst-4-en-3,17-dione 1-dehydrogenase [Mycobacterium tuberculosis], encoded by kstD (Rv3537); activated by 17-β-hydroxy-5-α-androstan-3-one
   enzyme: androst-4-en-3,17-dione 1-dehydrogenase [Comamonas testosteroni], encoded by tesH (Q7WSH6)
2. androsta-1,4-diene-3,17-dione + a reduced unknown electron carrier => androsta-1-ene-3,17-dione + an oxidized unknown electron carrier (EC 1.3.99.5)
   enzyme: 3-oxo-5alpha-steroid 4-dehydrogenase, gene not recorded
3. androsta-1-ene-3,17-dione + H2O => 1-hydroxyandrostan-3,17-dione
   enzyme: 3-oxo-delta1-steroid hydratase/dehydrogenase, gene not recorded
4. 1-hydroxyandrostan-3,17-dione + an oxidized unknown electron carrier => androstan-1,3,17-trione + a reduced unknown electron carrier
   enzyme: 3-oxo-delta1-steroid hydratase/dehydrogenase, gene not recorded
5. androstan-1,3,17-trione + H2O => 1,17-dioxo-2,3-seco-androstan-3-oate + H+
   no enzyme is linked to this step in the database
6. 1,17-dioxo-2,3-seco-androstan-3-oate + ATP + coenzyme A => 1,17-dioxo-2,3-seco-androstan-3-oyl-CoA + AMP + diphosphate (EC 6.2.1.-)
   enzyme: 1,17-dioxo-2,3-seco-androstan-3-oyl-CoA synthase, gene not recorded
7. 1,17-dioxo-2,3-seco-androstan-3-oyl-CoA + an oxidized unknown electron carrier => 1,17-dioxo-2,3-seco-androsta-4-en-3-oyl-CoA + a reduced unknown electron carrier (EC 1.3.99.-)
   no enzyme is linked to this step in the database
8. 1,17-dioxo-2,3-seco-androsta-4-en-3-oyl-CoA + H2O => 4-hydroxy-1,17-dioxo-2,3-seco-androstan-3-oyl-CoA (EC 4.2.1.-)
   no enzyme is linked to this step in the database
9. 4-hydroxy-1,17-dioxo-2,3-seco-androstan-3-oyl-CoA => 2,5-seco-3,4-dinorandrost-1,5,17-trione + acetyl-CoA
   no enzyme is linked to this step in the database
10. 2,5-seco-3,4-dinorandrost-1,5,17-trione => 3-[(3aS,4S,7aS)-7a-methyl-1,5-dioxo-octahydro-1H-inden-4-yl]propanoate
   no enzyme is linked to this step in the database
11. 3-[(3aS,4S,7aS)-7a-methyl-1,5-dioxo-octahydro-1H-inden-4-yl]propanoate + ATP + coenzyme A => 3-[(3aS,4S,7aS)-7a-methyl-1,5-dioxo-octahydro-1H-inden-4-yl]propanoyl-CoA + AMP + diphosphate (EC 6.2.1.41)
   enzyme: acyl-CoA synthetase [Saccharomyces cerevisiae], encoded by FAA2 (YER015W); located in peroxisomal membrane
   enzyme: 3-[(3aS,4S,7aS)-7a-methyl-1,5-dioxo-octahydro-1H-inden-4-yl]propanoyl:CoA ligase [Rhodococcus jostii], encoded by fadD3 (RHA1_ro04595)
   enzyme: 3-[(3aS,4S,7aS)-7a-methyl-1,5-dioxo-octahydro-1H-inden-4-yl]propanoyl:CoA ligase [Mycobacterium tuberculosis], encoded by fadD3 (Rv3561)
12. 3-[(3aS,4S,7aS)-7a-methyl-1,5-dioxo-octahydro-1H-inden-4-yl]propanoyl-CoA + NADPH + H+ <=> 5-hydroxy-3-[(3aS,4S,5R,7aS)-7a-methyl-1,5-dioxo-octahydro-1H-inden-4-yl]propanoyl-CoA + NADP+ (EC 1.1.1.145)
   enzyme: 3-[(3aS,4S,7aS)-7a-methyl-1,5-dioxo-octahydro-1H-inden-4-yl]propanoyl-CoA reductase [Mycobacterium tuberculosis], encoded by ipdF (Rv3559c); located in cytosol
13. 5-hydroxy-3-[(3aS,4S,5R,7aS)-7a-methyl-1,5-dioxo-octahydro-1H-inden-4-yl]propanoyl-CoA + an oxidized unknown electron carrier => (2E)-3-[(3aS,4S,5R,7aS)-5-hydroxy-7a-methyl-1-oxo-octahydro-1H-inden-4-yl]prop-2-enoyl-CoA + a reduced unknown electron carrier (EC 1.3.99.-)
   enzyme: 5-hydroxy-3-[(3aS,4S,5R,7aS)-7a-methyl-1,5-dioxo-octahydro-1H-inden-4-yl]propanoyl-CoA dehydrogenase [Rhodococcus equi], encoded by fadE30 (E4WD16)
   enzyme: 5-hydroxy-3-[(3aS,4S,5R,7aS)-7a-methyl-1,5-dioxo-octahydro-1H-inden-4-yl]propanoyl-CoA dehydrogenase [Mycobacterium tuberculosis], encoded by fadE30 (Rv3560c)
14. (2E)-3-[(3aS,4S,5R,7aS)-5-hydroxy-7a-methyl-1-oxo-octahydro-1H-inden-4-yl]prop-2-enoyl-CoA + H2O => 3-[(3aS,4S,5R,7aS)-5-hydroxy-7a-methyl-1-oxo-octahydro-1H-inden-4-yl]-3-hydroxypropanoyl-CoA (EC 4.2.1.-)
   enzyme: (2E)-3-[(3aS,4S,5R,7aS)-5-hydroxy-7a-methyl-1-oxo-octahydro-1H-inden-4-yl]prop-2-enoate hydratase, gene not recorded
15. 3-[(3aS,4S,5R,7aS)-5-hydroxy-7a-methyl-1-oxo-octahydro-1H-inden-4-yl]-3-hydroxypropanoyl-CoA + NAD+ => 3-[(3aS,4S,5R,7aS)-5-hydroxy-7a-methyl-1-oxo-octahydro-1H-inden-4-yl]-3-oxopropanoyl-CoA + NADH + H+ (EC 1.1.1.35)
   enzyme: 3-[(3aS,4S,5R,7aS)-5-hydroxy-7a-methyl-1-oxo-octahydro-1H-inden-4-yl]-3-hydroxypropanoate dehydrogenase, gene not recorded
16. 3-[(3aS,4S,5R,7aS)-5-hydroxy-7a-methyl-1-oxo-octahydro-1H-inden-4-yl]-3-oxopropanoyl-CoA + H2O => 3-[(3aS,4S,5R,7aS)-5-hydroxy-7a-methyl-1-oxo-octahydro-1H-indene-4-carboxylate + acetyl-CoA + H+
   no enzyme is linked to this step in the database
17. 3-[(3aS,4S,5R,7aS)-5-hydroxy-7a-methyl-1-oxo-octahydro-1H-indene-4-carboxylate + ATP + coenzyme A => 3-[(3aS,4S,5R,7aS)-5-hydroxy-7a-methyl-1-oxo-octahydro-1H-indene-4-carboxyl-CoA + AMP + diphosphate (EC 6.2.1.-)
   enzyme: 3aalpha-H-4alpha-carboxy-5-hydroxy-7abeta-methylhexahydro-1-indanone:CoA ligase, gene not recorded
18. 3-[(3aS,4S,5R,7aS)-5-hydroxy-7a-methyl-1-oxo-octahydro-1H-indene-4-carboxyl-CoA + NAD+ => (5R,7aS)-5-hydroxy-7a-methyl-1-oxo-3,5,6,7-tetrahydro-2H-indene-4-carboxyl-CoA + NADH + H+ (EC 1.3.1.-)
   enzyme: 3-[(3aS,4S,5R,7aS)-5-hydroxy-7a-methyl-1-oxo-octahydro-1H-indene-4-carboxyl-CoA dehydrogenase [Mycobacterium tuberculosis], encoded by ipdC (Rv3553); located in cytosol, inner membrane (sensu Actinobacteria)
19. (5R,7aS)-5-hydroxy-7a-methyl-1-oxo-3,5,6,7-tetrahydro-2H-indene-4-carboxyl-CoA + NAD+ => (5R,7aS)-7a-methyl-1,5-dioxo-3,5,6,7-tetrahydro-2H-indene-4-carboxyl-CoA + NADH + H+ (EC 1.1.1.-)
   enzyme: 5-hydroxy-7a-methyl-1-oxo-3,5,6,7-tetrahydro-2H-indene-4-carboxyl-CoA dehydrogenase [Mycobacterium tuberculosis], encoded by ipdF (Rv3559c); located in cytosol
20. (5R,7aS)-7a-methyl-1,5-dioxo-3,5,6,7-tetrahydro-2H-indene-4-carboxyl-CoA + H2O => (3R)-2-(2-carboxyethyl)-3-methyl-6-oxocyclohex-1-ene-1-carboxyl-CoA + H+ (EC 4.1.99.-)
   enzyme: (5R,7aS)-7a-methyl-1,5-dioxo-3,5,6,7-tetrahydro-2H-indene-4-carboxyl-CoA hydrolase [Mycobacterium tuberculosis], encoded by echA20 (Rv3550); located in cytosol
21. (3R)-2-(2-carboxyethyl)-3-methyl-6-oxocyclohex-1-ene-1-carboxyl-CoA + H2O => 9-carboxy-6-methyl-3,7-dioxononanoyl-CoA (EC 4.1.99.-)
   enzyme: (3R)-2-(2-carboxyethyl)-3-methyl-6-oxocyclohex-1-ene-1-carboxyl-CoA hydrolase [Mycobacterium tuberculosis], encoded by ipdB (Rv3552) + ipdA (Rv3551)
22. 9-carboxy-6-methyl-3,7-dioxononanoyl-CoA + coenzyme A => 7-carboxy-4-methyl-5-oxoheptanoyl-CoA + acetyl-CoA (EC 2.3.1.16)
   enzyme: 9-carboxy-5-methyl-4,8-dioxononanoyl-CoA thiolase [Mycobacterium tuberculosis], encoded by fadA6 (Rv3556c); located in cytosol
23. 7-carboxy-4-methyl-5-oxoheptanoyl-CoA + an oxidized electron-transfer flavoprotein + H+ => (2E)-7-carboxy-4-methyl-5-oxohept-2-enoyl-CoA + a reduced electron-transfer flavoprotein (EC 1.3.8.-)
   enzyme: 7-carboxy-5-methyl-4-oxoheptanoyl-CoA dehydrogenase [Mycobacterium tuberculosis], encoded by fadE32 (P96845); located in cytosol
24. (2E)-7-carboxy-4-methyl-5-oxohept-2-enoyl-CoA + H2O => (3R)-7-carboxy-3-hydroxy-4-methyl-5-oxoheptanoyl-CoA (EC 4.2.1.119)
   no enzyme is linked to this step in the database
25. (3R)-7-carboxy-3-hydroxy-4-methyl-5-oxoheptanoyl-CoA + NAD+ => 7-carboxy-4-methyl-3,5-dioxoheptanoyl-CoA + NADH + H+ (EC 1.1.1.35)
   no enzyme is linked to this step in the database
26. 7-carboxy-4-methyl-3,5-dioxoheptanoyl-CoA + coenzyme A => 5-carboxy-2-methyl-3-oxopentanoyl-CoA + acetyl-CoA (EC 2.3.1.16)
   no enzyme is linked to this step in the database
27. 5-carboxy-2-methyl-3-oxopentanoyl-CoA + coenzyme A => succinyl-CoA + propanoyl-CoA (EC 2.3.1.-)
   no enzyme is linked to this step in the database

Genes (13): kstD1, kstD, tesH, FAA2, fadD3, ipdF, fadE30, ipdC, echA20, ipdB, ipdA, fadA6, fadE32

Pathway name: androstenedione degradation II (anaerobic)

Identifier: PWY-8152
Synonyms: androstenedione degradation II (anaerobic),2,3-seco pathway
Pathway class: Androstenedione Degradation
Part of: superpathway of cholesterol degradation III (oxidase)
Expected taxonomic range: Bacteria
